Enzyme: icosanoyl-CoA 5-desaturase
EC 1.14.19.10
Class: Oxidoreductases > Acting on paired donors, with incorporation or reduction of molecular oxygen > With oxidation of a pair of donors resulting in the reduction of O2 to two molecules of water
Systematic name: icosanoyl-CoA,ferrocytochrome b5:oxygen oxidoreductase (5,6 cis-dehydrogenating)
Also called: acyl-CoA Delta5-desaturase (ambiguous)

## Reaction
* icosanoyl-CoA + 2 ferrocytochrome b5 + O2 + 2 H+ = (Z)-icos-5-enoyl-CoA + 2 ferricytochrome b5 + 2 H2O

## Reactions in KEGG
* Eicosanoyl-CoA + Ferrocytochrome b5 + Oxygen + 2 H+ <=> (Z)-Icos-5-enoyl-CoA + Ferricytochrome b5 + 2 H2O (R10926)

## Substrates
* icosanoyl-CoA; ferrocytochrome b5; O2; H+

## Products
* (Z)-icos-5-enoyl-CoA; ferricytochrome b5; H2O

## Comment
* The enzyme, characterized from the plant Limnanthes douglasii (meadowfoam), is involved in the biosynthesis of (5Z)-icos-5-enoate, an unusual monounsaturated fatty acid that makes up to 60% of the total fatty acids in Limnanthes sp. seed oil. The enzyme only acts on saturated fatty acids.

## Orthologs
* icosanoyl-CoA 5-desaturase (K21705)

## History
* EC 1.14.19.10 created 2015

## References
* Cahoon EB et al. Production of fatty acid components of meadowfoam oil in somatic soybean embryos. Plant Physiol 124:243-51 (2000) PMID:10982439
